MNXR183493: reaction in the MetaNetX namespace

Reaction: 7-oxateasterone (MNXM726212) + 3 Oxidized flavoprotein (MNXM729105) + 4 H2O (WATER) = 3 Reduced flavoprotein (MNXM728241) + 6-deoxoteasterone (MNXM735212) + 3 O2 (MNXM735438)
Not balanced or not checked.

The same reaction in each source database:
- ModelSEED rxn40426: 3 O2 + 3 Reduced flavoprotein + 6-Deoxoteasterone = 4 H2O + 3 Oxidized flavoprotein + 7-Oxateasterone
